TFAP2A (transcription factor AP-2 alpha (activating enhancer binding protein 2 alpha))
Signalling relations curated in SPIKE. Organism: Homo sapiens.

Upstream: NFIC regulates (effect not stated) TFAP2A by transcription regulation [Creaser 1996, PMID 8692702]
Interacts with: EP300 (Y2H) [PMID 17145710]; UBE2I (Y2H) [PMID 12072434, 17145710]; DEK (IP) [PMID 16189514]; NPM1 (IP) [PMID 17318229]; CITED2 (Y2H) [PMID 12586840, 17145710]; GRB2 (Y2H) [PMID 17145710]; TP53 (IP) [PMID 16713569]; LDLRAP1 (IP) [PMID 16189514]